Target: HCA3 receptor
Class: G protein-coupled receptor
Family: Hydroxycarboxylic acid receptors
Genes: human HCAR3

Ligands:
Endogenous: 3-hydroxyoctanoic acid (agonist, full agonist; pEC50 5.1; human; PMID 19561068)
2-hydroxyoctanoic acid (agonist, full agonist; pEC50 5.4; human; PMID 19561068)
4-(n-propyl)amino-3-nitrobenzoic acid (agonist, full agonist; pEC50 7.5; human; PMID 17931863)
5-methyl-5-(5-methylthiophen-3-yl)-4-oxo-4,5-dihydrofuran-2-carboxylic acid (agonist, full agonist; pEC50 6.7; human; PMID 17358052)
D-kynurenine (agonist, full agonist; pEC50 5.6; human; PMID 19237584)
D-phenylalanine (agonist, full agonist; pEC50 5.0; human; PMID 19237584)
D-phenyllactic acid (agonist; pEC50 6.8; human; PMID 31120900)
D-tryptophan (agonist, full agonist; pEC50 5.0; human; PMID 19237584)
IBC 293 (agonist, full agonist, selective; pEC50 6.4; human; PMID 16480258)
acifran (agonist, full agonist; pEC50 4.7-5.2; human; PMID 12522134, 16389067, 17358052, 15929991)
compound 5b [PMID: 17358052] (agonist, full agonist; pEC50 5.3; human; PMID 17358052)
compound 6o [PMID: 19524438] (agonist, full agonist, selective; pEC50 8.5; human; PMID 19524438)
nicotinic acid (agonist, full agonist; pEC50 4.0-6.5; human; PMID 12522134)